MIR30C2 (Homo sapiens): relations recorded in Comparative Toxicogenomics Database
Gene-to-gene relations here were derived automatically, often by joining two papers through a shared chemical. They need not mean that one gene acts on the other.

MIR30C2 has its expression controlled by NOG [PMID 27188386].
MIR30C2 is affected by Resveratrol [PMID 23557933]; Silver [PMID 26551752]; all-trans-retinoic acid [PMID 21934132]; cadmium dichloride [PMID 30998937]; dorsomorphin [PMID 27188386]; hydrogen peroxide [PMID 34655286]; isoprene [PMID 31765140]; phenylmercury acetate [PMID 27188386]; solanine [PMID 34655286]; trichostatin A [PMID 27188386]; valproic acid [PMID 23179753, 24383497, 27188386]; vorinostat [PMID 27188386].